Reaction: myo-inositol (MNXM1105941) + beta-D-galactose (MNXM112) = alpha-D-galactosyl-(1->3)-1D-myo-inositol (MNXM1371206) + H2O (WATER)
Mass and charge balanced.

The same reaction in each source database:
- ModelSEED: H2O + Galactinol = L-Inositol + beta D-Galactose

Names: R06093; 1-alpha-D-Galactosyl-myo-inositol galactohydrolase; 3-O-alpha-D-Galactosyl-1D-myo-inositol galactohydrolase;; rxn633_v; alpha-galactosidase
EC numbers: 3.2.1.22 (alpha-galactosidase)
Source identifiers: ModelSEED rxn15152, ModelSEED rxn31772
MetaNetX MNXR173164
